# 2-(Glutathion-S-yl)-2-methylbut-3-en-1-ol
KEGG compound C21374

[Properties]
* Formula: C15H25N3O7S
* Exact mass: 391.1413
* Mol weight: 391.44

[Reactions]
* 2-(Glutathion-S-yl)-2-methylbut-3-en-1-ol <=> (3R)-3,4-Epoxy-3-methylbut-1-ene + Glutathione (R11411, EC 4.4.1.34)

[Cross-references]
* PubChem: 319902604
